DUMP biosynthesis in Chlorobium chlorochromatii (strain CaD3)

Class: Pyrimidine metabolism

Sub-pathway: dUMP from dCTP (dUTP route)
Step 2 of 2: Deoxyuridine 5'-triphosphate nucleotidohydrolase, gene dut (Cag_1595), UniProt Q3AQ75, EC 3.6.1.23
  dUTP + H2O = dUMP + diphosphate + H(+) [RHEA:10248]
  Cofactors: Mg(2+)
  Function: This enzyme is involved in nucleotide metabolism: it produces dUMP, the immediate precursor of thymidine nucleotides and it decreases the intracellular concentration of dUTP so that uracil cannot be incorporated into DNA.
  Evidence for the pathway: by sequence model
